Functional roles of SALL4 in cervical cancer cells
SALL4 promotes the tumorigenicity of cervical cancer cells through activation of the Wnt/β‐catenin pathway via CTNNB1 . Mei Chen, et al. Cancer Sci. 2019 Sep;110(9):2794-2805. PMC6726833, F7

Schematic diagram of the functional roles of SALL4 in cervical cancer cells. SALL4 protein could recognize and bind to the CTNNB1 promoter region as a transcription activator and accelerate the expression of β‐catenin, resulting in the upregulation of downstream target genes, such as c‐myc and cyclin D1. Then, the activity of Wnt/β‐catenin pathway was enhanced, promoting cell proliferation and tumor formation in cervical cancer cells

Possible Homo sapiens genes, matched automatically to the figure's text: GSK3B, AXIN1, APC, CTNNB1, CCND1, SALL4, LRP6, LRP5
